EC 1.1.1.237: hydroxyphenylpyruvate reductase (BRENDA) (part 1 of 2)
Reaction: (R)-3-(3,4-dihydroxyphenyl)lactate + NAD(P)+ = 3-(3,4-Dihydroxyphenyl)pyruvate + NAD(P)H + H+
Class: Oxidoreductases > Acting on the CH-OH group of donors > With NAD+ or NADP+ as acceptor
Synonyms: 4-hydroxyphenylpyruvate reductase, At1g12940, At1g79870, H(P)PR, HPPR, HPPR2, HPPR3, HPR2, HPR3, HPRP, hydroxy(phenyl)pyruvate reductase, hydroxyphenylpyruvate reductase, hydroxyphenylpyruvic acid reductase, Ppr, pprA
KEGG pathways: Biosynthesis of secondary metabolites; Glycine, serine and threonine metabolism; Glyoxylate and dicarboxylate metabolism; Methane metabolism; Microbial metabolism in diverse environments; Phenylalanine metabolism; Tropane, piperidine and pyridine alkaloid biosynthesis; Tyrosine metabolism; Ubiquinone and other terpenoid-quinone biosynthesis
MetaCyc pathways: 4-hydroxybenzoate biosynthesis I (eukaryotes); L-dopa degradation I (mammalian); L-phenylalanine degradation IV (mammalian, via side chain); L-phenylalanine degradation VI (reductive Stickland reaction); L-serine biosynthesis II; L-tyrosine degradation V (reductive Stickland reaction); formaldehyde assimilation I (serine pathway); photorespiration I; photorespiration II; photorespiration III; rosmarinic acid biosynthesis I; rosmarinic acid biosynthesis II; tropane alkaloids biosynthesis
BRENDA pathways: glycolate and glyoxylate degradation; serine metabolism

Protein:
- Coleus scutellarioides, Salvia miltiorrhiza, Scutellaria baicalensis [Petersen 1988, Häusler 1991, Petersen 1994, Petersen 1993, Qian 2009, Xiao 2009, Kim 2014, Dewanjee 2014]
- A0A0A7DW92 (cv. Tigullio, a commercial cultivar of sweet basil); Ocimum basilicum var. purpurascens [Battini 2016]
- A0A0A7RFJ3; Salvia miltiorrhiza [Ma 2013]
- A0A178WMD4, HPR2 (Q9CA90), HPR3 (Q9LE33) (A0A178WMD4: catalyzes reactions of EC 1.1.1.79, EC 1.1.1.81, EC 1.1.1.237; HPR2 (Q9CA90): catalyzes reactions of EC 1.1.1.237 and EC 1.1.1.81); Arabidopsis thaliana [Xu 2018]
- F1T2J9; Wickerhamia fluorescens, Wickerhamia fluorescens TK1 [Fujii 2011]
- Hppr (F8RGR8); Perilla frutescens [Lu 2014]
- HPPR (Q65CJ7); Coleus scutellarioides [Janiak 2010]
- HPPR (Q65CJ7) (Coleus blumei); Coleus scutellarioides [Kim 2004]
- HPPR (Q65CJ7) (i.e. Plectranthus scutellarioides); Coleus scutellarioides [Huecherig 2013]
- HPR3 (Q9LE33); Arabidopsis thaliana Col-0 [Xu 2018]
- M1H6F7; Salvia officinalis [Barberini 2013]

Natural substrates and products:
- 3-(4-hydroxyphenyl)lactate + NAD+ -> 4-hydroxyphenylpyruvate + NADH + H+; Coleus scutellarioides [Häusler 1991, Petersen 1994]
- 3-(4-hydroxyphenyl)lactate + NAD+ -> 4-hydroxyphenylpyruvate + NADH + H+ (biosynthesis of rosmarinic acid); Coleus scutellarioides [Petersen 1988]
- 3-(4-hydroxyphenyl)pyruvate + NADH + H+ -> 3-(4-hydroxyphenyl)lactate + NAD+; Salvia miltiorrhiza, Ocimum basilicum var. purpurascens, Coleus scutellarioides, Salvia officinalis [Ma 2013, Battini 2016, Huecherig 2013, Barberini 2013]
- 3-(4-hydroxyphenyl)pyruvate + NADH + H+ <=> 3-(4-hydroxyphenyl)lactate + NAD+; Perilla frutescens [Lu 2014]
- 3-(4-hydroxyphenyl)pyruvate + NADPH + H+ -> 3-(4-hydroxyphenyl)lactate + NADP+; Coleus scutellarioides [Janiak 2010]
- 3-(4-hydroxyphenyl)pyruvate + NADPH + H+ <=> (R)-3-(4-hydroxyphenyl)lactate + NADP+; Arabidopsis thaliana, Arabidopsis thaliana Col-0 [Xu 2018]
- 4-hydroxyphenylpyruvate + NADPH + H+ -> 4-hydroxyphenyllactate + NADP+ (part of the metabolic pathway leading to rosmarinic acid and lithospermic acid B); Salvia miltiorrhiza [Xiao 2009]
- 4-hydroxyphenylpyruvate + NADPH + H+ -> 4-hydroxyphenyllactate + NADP+ (the enzyme is involved in L-serine biosynthesis and rosmarinic acid biosynthesis); Coleus scutellarioides [Kim 2004]

Substrates and products:
- isoform HPPR2 has both hydroxyphenylpyruvate reductase and hydroxypyruvate reductase activities; Arabidopsis thaliana, Arabidopsis thaliana Col-0 [Xu 2018]
- no substrates: pyruvate, oxaloacetate or benzoylformate; Wickerhamia fluorescens, Wickerhamia fluorescens TK1 [Fujii 2011]
- rosmarinic acid biosynthetic pathway is regulated by interactions of several enzymes necessary for biosynthesis including HPPR; Coleus scutellarioides [Qian 2009]
- 3,4-dihydroxyphenylpyruvate + NADH + H+ -> 3-(3,4-dihydroxyphenyl)lactate + NAD+; Coleus scutellarioides [Petersen 1988]
- 3,4-dihydroxyphenylpyruvate + NADH + H+ <=> 3-(3,4-dihydroxyphenyl)lactate + NAD+; Coleus scutellarioides [Häusler 1991, Petersen 1994, Janiak 2010]
- 3,4-dihydroxyphenylpyruvate + NADPH + H+ -> 3,4-dihydroxyphenyllactate + NADP+; Coleus scutellarioides [Kim 2004]
- 3,4-dihydroxyphenylpyruvate + NADPH + H+ <=> 3-(3,4-dihydroxyphenyl)lactate + NADP+; Coleus scutellarioides [Janiak 2010]
- 3-(4-hydroxyphenyl)pyruvate + NADH + H+ -> 3-(4-hydroxyphenyl)lactate + NAD+; Coleus scutellarioides [Huecherig 2013]
- 3-(4-hydroxyphenyl)pyruvate + NADH + H+ <=> 3-(4-hydroxyphenyl)lactate + NAD+; Coleus scutellarioides [Janiak 2010]
- 3-(4-hydroxyphenyl)pyruvate + NADPH + H+ <=> (R)-3-(4-hydroxyphenyl)lactate + NADP+ (best substrate); Arabidopsis thaliana, Arabidopsis thaliana Col-0 [Xu 2018]
- 3-(4-hydroxyphenyl)pyruvate + NADPH + H+ <=> 3-(4-hydroxyphenyl)lactate + NADP+ (substrate bindiing structure, docking study, overview); Coleus scutellarioides [Janiak 2010]
- 3-methoxy-4-hydroxyphenylpyruvate + NADH + H+ -> 3-(3-methoxy-4-hydroxyphenyl)lactate + NAD+; Coleus scutellarioides [Häusler 1991]
- 4-hydroxyphenylpyruvate + NADH + H+ -> 3-(4-hydroxyphenyl)lactate + NAD+; Coleus scutellarioides [Petersen 1988]
- 4-hydroxyphenylpyruvate + NADH + H+ <=> 3-(4-hydroxyphenyl)lactate + NAD+; Coleus scutellarioides [Häusler 1991, Petersen 1994]
- 4-hydroxyphenylpyruvate + NADPH + H+ -> 3-(4-hydroxyphenyl)lactate + NADP+; Arabidopsis thaliana, Arabidopsis thaliana Col-0 [Xu 2018]
- 4-hydroxyphenylpyruvate + NADPH + H+ -> 4-hydroxyphenyllactate + NADP+; Coleus scutellarioides [Kim 2004]
- 4-hydroxyphenylpyruvate + NADPH + H+ -> D-(4-hydroxyphenyl)lactate + NADP+; Wickerhamia fluorescens, Wickerhamia fluorescens TK1 [Fujii 2011]
- 4-hydroxyphenylpyruvate + NADPH + H+ <=> 4-hydroxyphenyllactate + NADP+; Coleus scutellarioides [Petersen 1994]
- beta-phenylpyruvate + NADH + H+ <=> 2-hydroxy-3-phenylpropanoate + NAD+; Coleus scutellarioides [Häusler 1991]
- glyoxylate + NADPH + H+ -> glycolate + NADP+; Wickerhamia fluorescens, Wickerhamia fluorescens TK1 [Fujii 2011]
- hydroxypyruvate + NADH + H+ -> D-glycerate + NAD+; Wickerhamia fluorescens, Wickerhamia fluorescens TK1 [Fujii 2011]
- hydroxypyruvate + NADPH + H+ -> D-glycerate + NADP+; Arabidopsis thaliana, Arabidopsis thaliana Col-0 [Xu 2018]
- hydroxypyruvate + NADPH + H+ -> D-glycerate + NADP+ (reaction of EC 1.1.1.81); Arabidopsis thaliana, Arabidopsis thaliana Col-0 [Xu 2018]
- phenylpyruvate + NADPH + H+ -> D-phenyllactate + NADP+; Arabidopsis thaliana, Arabidopsis thaliana Col-0 [Xu 2018]
- phenylpyruvate + NADPH + H+ -> D-phenyllactate + NADP+ (more than 99.9% D-isomer, L-isomer below limits of detection); Wickerhamia fluorescens, Wickerhamia fluorescens TK1 [Fujii 2011]
- phenylpyruvate + NADPH + H+ -> phenyllactate + NADP+; Arabidopsis thaliana, Arabidopsis thaliana Col-0 [Xu 2018]

Cofactors:
- NADH as well as NADPH can serve as the electron donor; Coleus scutellarioides [Janiak 2010]
- NAD+; Coleus scutellarioides, Wickerhamia fluorescens [Petersen 1988, Petersen 1994, Fujii 2011]
- NADH; Salvia miltiorrhiza, Ocimum basilicum var. purpurascens, Coleus scutellarioides, Salvia officinalis, Perilla frutescens [Ma 2013, Battini 2016, Huecherig 2013, Barberini 2013, Lu 2014]
- NADH (NADPH is preferred over NADH); Wickerhamia fluorescens [Fujii 2011]
- NADP+; Coleus scutellarioides, Wickerhamia fluorescens [Petersen 1994, Janiak 2010, Fujii 2011]
- NADP+ (with lower activity than NAD+); Coleus scutellarioides [Petersen 1988]
- NADPH; Coleus scutellarioides, Arabidopsis thaliana [Kim 2004, Xu 2018]
- NADPH (preferred cofactor compared to NAD+, forms three hydrogen bonds to the protein via N41 to Asp256 OD2 and Ile230 O and O40 to His279 NE2); Coleus scutellarioides [Janiak 2010]
- NADPH (preferred over NADH); Wickerhamia fluorescens [Fujii 2011]

Activators (+):
- best result for rosmarinic acid accumulation is obtained when B5-medium supplemented is with 2.0 mg/l 6-benzyl-aminopurine, 0.5 mg/l alpha-naphthaleneacetic, 0.8 mg/L 2,4-dichlorophenxyaretic acid and 2% sucrose, and solidified with 0.8% agar. Both growth index and rosmarinic acid accumulation reach a maximum, which is 49.7 and 25.3% (dry weight), respectively. Rosmarinic acid accumulation is enhanced by the sucrose concentrations; Coleus scutellarioides [Qian 2009]
- methyl jasmonate gradually stimulates transcription value of HPPR and reaches the highest level on day 6, and then follows by a reduction, maximum mRNA transcript level reaches 8fold higher than the control. Dramatically increases the biosyntheses of rosmarinic acid and lithospermic acid B; Salvia miltiorrhiza [Xiao 2009]
- ascorbic acid (prevents oxidation of substrates); Coleus scutellarioides [Petersen 1988]
- dithiothreitol; Coleus scutellarioides [Petersen 1988]
- L-tyrosine activates the enzyme; Coleus scutellarioides [Dewanjee 2014]

Inhibitors (-):
- 4-hydroxyphenylpyruvate (substrate inhibition); Coleus scutellarioides [Häusler 1991]
- Cu2+ (1 mM, less than 10% residual activity); Wickerhamia fluorescens [Fujii 2011]
- dihydroxyphenylpyruvate (substrate inhibition); Coleus scutellarioides [Häusler 1991]
- Fe2+ (1 mM, less than 10% residual activity); Wickerhamia fluorescens [Fujii 2011]
- Hg2+ (1 mM, less than 10% residual activity); Wickerhamia fluorescens [Fujii 2011]
- oxaloacetate (inhibition at 5 mM); Coleus scutellarioides [Petersen 1994]
- p-Coumaroyl-CoA; Coleus scutellarioides [Petersen 1994]
- p-Coumaroyl-CoA (50% inhibition at 0.5 mM); Coleus scutellarioides [Häusler 1991]
- pyruvate (competitive inhibition); Coleus scutellarioides [Häusler 1991]
- pyruvate (inhibition at 4 mM); Coleus scutellarioides [Petersen 1994]
- rosmarinic acid; Coleus scutellarioides [Petersen 1994]
- rosmarinic acid (competitive inhibition); Coleus scutellarioides [Häusler 1991]
- WO42- (1 mM, less than 10% residual activity); Wickerhamia fluorescens [Fujii 2011]
- Zn2+ (1 mM, less than 10% residual activity); Wickerhamia fluorescens [Fujii 2011]

KM:
- 0.01 mM for NADPH (pH 6.5, 25°C); Wickerhamia fluorescens [Fujii 2011]
- 0.1 mM for NADH (pH 6.5, 25°C); Wickerhamia fluorescens [Fujii 2011]
- 0.37 mM for 3-(4-hydroxyphenyl)pyruvate (pH 7.0, 30°C, recombinant enzyme); Arabidopsis thaliana [Xu 2018]
- 0.37 mM for 4-hydroxyphenylpyruvate (pH 7, 30°C); Arabidopsis thaliana [Xu 2018]
- 0.4 mM for phenylpyruvate (pH 6.5, 25°C); Wickerhamia fluorescens [Fujii 2011]
- 0.64 mM for hydroxyphenylpyruvate (pH 6.5, 25°C); Wickerhamia fluorescens [Fujii 2011]
- 0.8 mM for 4-hydroxyphenylpyruvate (pH 7, 30°C); Arabidopsis thaliana [Xu 2018]
- 1.5-2 mM for phenylpyruvate (pH 7, 30°C); Arabidopsis thaliana [Xu 2018]
- 1.5-2 mM for phenylpyruvate (pH 7.0, 30°C, recombinant enzyme); Arabidopsis thaliana [Xu 2018]
- 10 mM for 4-hydroxyphenylpyruvate; Coleus scutellarioides [Petersen 1994]
- 10 mM for 4-hydroxyphenylpyruvate (pH 7); Coleus scutellarioides [Häusler 1991]
- 130 mM for 3,4-Dihydroxyphenylpyruvate; Coleus scutellarioides [Petersen 1994]
- 130 mM for 3,4-Dihydroxyphenylpyruvate (pH 7); Coleus scutellarioides [Häusler 1991]
- 18.9 mM for glyoxylate (pH 6.5, 25°C); Wickerhamia fluorescens [Fujii 2011]
- 190 mM for NADH; Coleus scutellarioides [Petersen 1994]
- 190 mM for NADH (pH 7); Coleus scutellarioides [Häusler 1991]
- 250 mM for 3-methoxy-4-hydroxyphenylpyruvate (pH 7); Coleus scutellarioides [Häusler 1991]
- 3.5 mM for Hydroxypyruvate (pH 6.5, 25°C); Wickerhamia fluorescens [Fujii 2011]
- 3.57 mM for Hydroxypyruvate (pH 7.0, 30°C, recombinant enzyme); Arabidopsis thaliana [Xu 2018]
- 3.7 mM for phenylpyruvate (pH 7, 30°C); Arabidopsis thaliana [Xu 2018]
- 95 mM for NADPH; Coleus scutellarioides [Petersen 1994]
- 95 mM for NADPH (pH 7); Coleus scutellarioides [Häusler 1991]

kcat:
- 0.033 s-1 for phenylpyruvate (pH 7, 30°C); Arabidopsis thaliana [Xu 2018]
- 0.052 s-1 for Hydroxypyruvate (pH 7.0, 30°C, recombinant enzyme); Arabidopsis thaliana [Xu 2018]
- 0.122 s-1 for 4-hydroxyphenylpyruvate (pH 7, 30°C); Arabidopsis thaliana [Xu 2018]
- 0.28 s-1 for 4-hydroxyphenylpyruvate (pH 7, 30°C); Arabidopsis thaliana [Xu 2018]
- 0.285 s-1 for 3-(4-hydroxyphenyl)pyruvate (pH 7.0, 30°C, recombinant enzyme); Arabidopsis thaliana [Xu 2018]
- 0.61 s-1 for phenylpyruvate (pH 7, 30°C); Arabidopsis thaliana [Xu 2018]
- 0.611 s-1 for phenylpyruvate (pH 7.0, 30°C, recombinant enzyme); Arabidopsis thaliana [Xu 2018]
- 121 s-1 for NADPH (pH 6.5, 25°C); Wickerhamia fluorescens [Fujii 2011]
- 150 s-1 for phenylpyruvate (pH 6.5, 25°C); Wickerhamia fluorescens [Fujii 2011]
- 19 s-1 for glyoxylate (pH 6.5, 25°C); Wickerhamia fluorescens [Fujii 2011]
- 31 s-1 for NADH (pH 6.5, 25°C); Wickerhamia fluorescens [Fujii 2011]
- 73 s-1 for hydroxyphenylpyruvate (pH 6.5, 25°C); Wickerhamia fluorescens [Fujii 2011]
- 9.1 s-1 for Hydroxypyruvate (pH 6.5, 25°C); Wickerhamia fluorescens [Fujii 2011]

kcat/KM:
- 0.009 mM-1 s-1 for phenylpyruvate (pH 7, 30°C); Arabidopsis thaliana [Xu 2018]
- 0.157 mM-1 s-1 for 4-hydroxyphenylpyruvate (pH 7, 30°C); Arabidopsis thaliana [Xu 2018]
- 0.4 mM-1 s-1 for phenylpyruvate (pH 7, 30°C); Arabidopsis thaliana [Xu 2018]
- 0.402 mM-1 s-1 for phenylpyruvate (pH 7.0, 30°C, recombinant enzyme); Arabidopsis thaliana [Xu 2018]
- 0.77 mM-1 s-1 for 3-(4-hydroxyphenyl)pyruvate (pH 7.0, 30°C, recombinant enzyme); Arabidopsis thaliana [Xu 2018]
- 0.78 mM-1 s-1 for 4-hydroxyphenylpyruvate (pH 7, 30°C); Arabidopsis thaliana [Xu 2018]
- 1 mM-1 s-1 for glyoxylate (pH 6.5, 25°C); Wickerhamia fluorescens [Fujii 2011]
- 110 mM-1 s-1 for hydroxyphenylpyruvate (pH 6.5, 25°C); Wickerhamia fluorescens [Fujii 2011]
- 12000 mM-1 s-1 for NADPH (pH 6.5, 25°C); Wickerhamia fluorescens [Fujii 2011]
- 2.6 mM-1 s-1 for Hydroxypyruvate (pH 6.5, 25°C); Wickerhamia fluorescens [Fujii 2011]
- 310 mM-1 s-1 for NADH (pH 6.5, 25°C); Wickerhamia fluorescens [Fujii 2011]
- 380 mM-1 s-1 for phenylpyruvate (pH 6.5, 25°C); Wickerhamia fluorescens [Fujii 2011]

Specific activity:
- 4.52 µmol/min/mg; Coleus scutellarioides [Kim 2004]
- 727 µmol/min/mg (pH 6.5, 25°C); Wickerhamia fluorescens [Fujii 2011]

Function:
- homology-based structural modeling; Perilla frutescens [Lu 2014]
- movement of the two domains after cosubstrate binding in order to close the inter-domain cleft for catalysis. The amino acids participating in the contacts are Leu205, Arg232 and His279 from the cosubstrate-binding domain and Ser53, Gly77 and Asp79 from the substrate-binding domain. The active site of H(P)PR is formed by the amino-acid residues Arg232 and His279, active site structure, overview; Coleus scutellarioides [Janiak 2010]
- evolution (comparison of HPPR gene sequences from Perilla frutescens and other species reveals that the HPPR genes are structurally conserved and might possess similar functions); Perilla frutescens [Lu 2014]
- evolution (no hydroxyphenylpyruvate reductase (HPPR) activity by isozyme HPPR4 from Arabidopsis thaliana. Isozyme HPPR2 mainly shows hydroxypyruvate reductase (HPR) activity (EC 1.1.1.81), while isozyme HPPR3 mainly shows 4-hydroxyphenylpyruvate reductase activity. Enzyme HPPR3 belongs to the family of D-isomer-specific 2-hydroxyacid dehydrogenases, group II); Arabidopsis thaliana [Xu 2018]
- evolution (the enzyme belongs to the family of D-isomer-specific 2-hydroxyacid dehydrogenases); Coleus scutellarioides [Janiak 2010]
- evolution HPPR belongs to the family of D-isomer-specific 2-hydroxyacid dehydrogenases; Coleus scutellarioides [Huecherig 2013]
- malfunction (Arabidopsis thaliana mutants defective in either HPPR2 or HPPR3 isozyme contain lower amounts of pHPL and are impaired in conversion of tyrosine to pHPL. Furthermore, a loss-of-function mutation in tyrosine aminotransferase (TAT) also reduces the pHPL accumulation in plants. HPR mutants show impaired growth and contain less chlorophyll, phenotypes, detailed overview); Arabidopsis thaliana [Xu 2018]
- metabolism (HPPR is a key enzyme involved in the rosmarinic acid biosynthesis via the tyrosine-dependent pahtway); Ocimum basilicum var. purpurascens [Battini 2016]
- metabolism (hydroxyphenylpyruvate reductase is involved in rosmarinic acid biosynthesis via the tyrosine pathway); Perilla frutescens [Lu 2014]
- metabolism (in vitro characterization of the recombinant proteins reveals that HPPR2 has both hydroxypyruvate reductase (HPR EC 1.1.1.81) and hydroxyphenylpyruvate reductase (HPPR) activities, whereas HPPR3 has a strong preference for pHPP, and both enzymes are localized in the cytosol. In Arabidopsis thaliana, HPPR2 and HPPR3, together with tyrosine aminotransferase 1 (TAT1), constitute to a probably conserved biosynthetic pathway from tyrosine to 4-hydroxyphenyllactic acid (pHPL), from which some specialized metabolites, such as rosmarinic acid (RA), can be generated in specific groups of plants. Role of HPPR in the tyrosine conversion pathway, overview); Arabidopsis thaliana [Xu 2018]
- metabolism (the enzyme is involved in biosynthesis of rosmarinic acid via the tyrosine-derived pathway, tyrosine is metabolized to 4-hydroxyphenyllactate by tyrosine aminotransferase (TAT, EC 2.6.1.5) and 4-hydroxyphenylpyruvate reductase (HPPR, EC 1.1.1.237), pathway overview. 4-Hydroxyphenylpyruvated dioxygenase transforms 4-hydroxyphenylpyruvate acid to homogentisic acid, therefore competing for the same substrate with HPPR in the tyrosine-derived pathway. Regulation of water-soluble phenolic acid biosynthesis in Salvia miltiorrhiza via regulators at molecular level, such as the phenylalanine ammonia-lyase gene (PAL), cinnamic acid 4-hydroxylase gene (C4H), 4-coumarate-CoA ligase gene (4CL), tyrosine aminotransferase gene (TAT), 4-hydroxyphenylpyruvate reductase gene (HPPR), 4-hydroxyphenylpyruvated dioxygenase gene (HPPD), hydroxycinnamoyl-CoA:hydroxyphenyllactate hydroxycinnamoyl transferase-like gene (RAS-like), and v-myb avian myeloblastosis viral oncogene homolog 4 gene (MYB4), and production of anthocyanin pigmentation 1 gene (AtPAP1), and via regulators at cell level, such as methyl jasmonate, salicylic acid, abscisic acid, polyamines, metal ions, hydrogen peroxide (H2O2), ultraviolet-B radiation, and yeast elicitor, overview); Salvia miltiorrhiza [Ma 2013]
- metabolism (the key enzyme is involved in biosynthesis of rosmarinic acid via the tyrosine-derived pathway); Salvia officinalis [Barberini 2013]
- metabolism (the key enzyme is involved in biosynthesis of rosmarinic acid via the tyrosine-derived pathway, overview); Scutellaria baicalensis [Kim 2014]
- metabolism the enzyme is involved in biosynthesis of rosmarinic acid via the tyrosine-derived pathway, overview. Activity of HPPR seems to be a arte-limiting point in rosmarinic acid biosynthesis; Coleus scutellarioides [Huecherig 2013]
- metabolism the key enzyme is involved in rosmarinic acid biosynthesis; Coleus scutellarioides [Dewanjee 2014]
- physiological function (Arabidopsis mutants defective in either isoform HPPR2 or HPPR3 contain lower amounts of 4-hydroxyphenyllactic acid and are impaired in conversion of tyrosine to 4-hydroxyphenyllactic acid); Arabidopsis thaliana [Xu 2018]
- physiological function (Wickerhamia fluorescens efficiently converts phenylalanine and phenylpyruvate to D-phenyllactate. These compounds up-regulate the transcription of enzyme gene pprA); Wickerhamia fluorescens [Fujii 2011]
- physiological function (enzyme HPPR catalyzes the first specific biosynthetic step in the biosynthesis of rosmarinic acid from the aromatic amino acids phenylalanine and tyrosine); Salvia miltiorrhiza [Ma 2013]
- physiological function (hydroxyphenylpyruvate reductase (HPPR), which catalyzes the reduction of 4-hydroxyphenylpyruvic acid (pHPP) to 4-hydroxyphenyllactic acid (pHPL), is the key enzyme in the biosynthesis of rosmarinic acid (RA) from tyrosine and, so far, HPPR activity is reported only from the RA-accumulating plants); Arabidopsis thaliana [Xu 2018]

Expression:
- down-regulated (UV-B radiation and hydrogen peroxide treatments downregulate SmHPPR transcription level); Salvia miltiorrhiza [Ma 2013]
- down-regulated (levels of HPPR downstream of TAT are upregulated 2fold in leaves produced by plants inoculated with bacteria, while in mycorrhizal plants, they are downregulated); Ocimum basilicum var. purpurascens [Battini 2016]
- up-regulated (basil plant inoculation with either the arbuscular mycorrhizal fungus (AMF) species Rhizophagus intraradices or a combination of two plant growth-promoting (PGP) isolated from its sporosphere, Sinorhizobium meliloti TSA41 and Streptomyces sp. W43N, triggers the overexpression hydroxyphenylpyruvate reductase (HPPR) and other genes encoding enzymes in volved in the rosmiarinic acid biosynthesis, overview. Levels of HPPR downstream of TAT are upregulated 2fold in leaves produced by plants inoculated with bacteria, while in mycorrhizal plants, they are downregulated); Ocimum basilicum var. purpurascens [Battini 2016]
- up-regulated (expression of PfHPPR can be induced by several factors such as abscisic acid (ABA), salicylic acid (SA), and ultraviolet-B radiation (UV-B)); Perilla frutescens [Lu 2014]
- up-regulated (methyljasmonate, salicylic acid, gibberellic acid 3, and abscisic acid treatments upregulate SmHPPR transcription level); Salvia miltiorrhiza [Ma 2013]
- up-regulated (presence of phenylalanine results in up to 40fold increase in transcripts); Wickerhamia fluorescens [Fujii 2011]

Localisation:
- cytosol; Arabidopsis thaliana [Xu 2018]
- microsome; Coleus scutellarioides [Petersen 1993]
- mitochondrion; Coleus scutellarioides [Kim 2004]

Source tissue:
- high overall expression in seedling; Arabidopsis thaliana [Xu 2018]
- plants inoculated with bacteria, and mycorrhizal plants; Ocimum basilicum var. purpurascens [Battini 2016]
- quantitative real-time PCR analysis of the transcription pattern indicates that the PfHPPR expresses constitutively in all examined tissues but most highly in leaves; Perilla frutescens [Lu 2014]
- quantitative reverse transcription PCR enzyme expression analysis; Arabidopsis thaliana [Xu 2018]
- the enzyme gene expression is the highest in stem, the second in root, and lowest in leaf; Salvia miltiorrhiza [Ma 2013]
- transcript levels of SbHPPR in the flowers are higher than those in other organs. The amount of accumulated rosmarinic acid in the flowers is 28.7times higher than that in the roots. No rosmarinic acid is detected in the leaves and stems; Scutellaria baicalensis [Kim 2014]
- callus; Coleus scutellarioides [Qian 2009]
- cell culture; Coleus scutellarioides [Kim 2004]
- cell suspension culture; Coleus scutellarioides [Janiak 2010]
- cell suspension culture (hig enzyme activity and rosmarinic acid content, transcript expression level during cell suspension culture); Salvia officinalis [Barberini 2013]
- flower; Arabidopsis thaliana [Xu 2018]
- flower (high enzyme activity); Scutellaria baicalensis [Kim 2014]
- hairy root; Salvia miltiorrhiza, Coleus scutellarioides [Xiao 2009, Ma 2013, Huecherig 2013]
- leaf; Coleus scutellarioides, Salvia miltiorrhiza, Salvia officinalis, Perilla frutescens [Qian 2009, Ma 2013, Barberini 2013, Lu 2014]
- root; Coleus scutellarioides, Scutellaria baicalensis, Salvia miltiorrhiza, Perilla frutescens [Qian 2009, Kim 2014, Ma 2013, Lu 2014]
- rosette leaf; Arabidopsis thaliana [Xu 2018]
- seedling; Arabidopsis thaliana [Xu 2018]
- stamen (of young flowers); Arabidopsis thaliana [Xu 2018]
- stem; Coleus scutellarioides, Salvia miltiorrhiza, Perilla frutescens, Arabidopsis thaliana [Qian 2009, Ma 2013, Lu 2014, Xu 2018]
- stem leaf; Arabidopsis thaliana [Xu 2018]
- trichome; Arabidopsis thaliana [Xu 2018]

Variants:
- expression analysis of HPPR2, HPPR3, and other pathway-related enzymes in mutant strains, HPPR3 mutant phenotype, overview; Arabidopsis thaliana [Xu 2018]
- overexpression of HPPR does not lead to the enhancement of phenolic acid production in comparison with control. Single HPPR transgenic lines and TAT-HPPR co-transgenic lines present much higher rosmarinic acid and lithospermic acid B accumulation. Although possessing a relatively low TAT and HPPR transcript level compared with the single-gene transgenic lines, the TAT-HPPR co-transgenic lines produce over 16.1times rosmarinic acid and 18.8times lithospermic acid B than that in control lines. TAT-HPPR co-transgenic lines possess the lowest accumulation level of homogentisic acid, a compound involved in the competitive branch of rosmarinic acid biosynthesis and produced by HPPD from 4-hydroxyphenylpyruvic acid precursor. This most likely suggested a metabolic flux shift from the homogentisic acid branch to the rosmarinic acid pathway; Salvia miltiorrhiza [Ma 2013]
- cultures fed with precursors, namely L-Phe, L-Tyr, and cucumber juice, at different concentrations show Phe an 1.5, 2.1, and 1.6fold increase in rosmarinic acid accumulation within 48-72 h, respectively. In this study, we focused on the function of individual precursor on key enzymes involved in RA biosynthesis. The phenylalanine ammonia lyase activity was significantly upregulated after Phe feeding, while tyrosine aminotransferase and hydroxyphenylpyruvate reductase activities are improved with Tyr treatment. Rosmarinic acid synthase activity is significantly enhanced by all three precursors, overview; Coleus scutellarioides [Dewanjee 2014]
- hairy root lines of Coleus blumei carrying HPPR or rosmarinic acid synthase (RAS) RNAi suppression and overexpression constructs are established using Agrobacterium rhizogenes-mediated transformation. Hairy root lines showing undetectable HPPR or RAS mRNA levels displayed strongly reduced rosmarinic acid contents with reduction of up to 92% compared to control hairy root lines. An increase of rosmarinic acid levels up to 176% occurs in overexpression hairy root lines with equally increased HPPR transcript levels while RAS overexpression results in co-suppression effects with reduced rosmarinic acid levels; Coleus scutellarioides [Huecherig 2013]

Subunits:
- molecular docking study, overview; Coleus scutellarioides [Janiak 2010]
- secondary structure, and homology-based structural modeling; Perilla frutescens [Lu 2014]
- x * 34113, calculation from nucleotide sequence; Coleus scutellarioides [Kim 2004]
- x * 34422, sequence calculation; Perilla frutescens [Lu 2014]
- dimer (2 * 40000, SDS-PAGE, 2 * 40300, calculated); Wickerhamia fluorescens [Fujii 2011]
- homodimer (2 * 34113, sequence calculation and crystal structure); Coleus scutellarioides [Janiak 2010]
- homodimer 2 * 34000, SDS-PAGE; Coleus scutellarioides [Huecherig 2013]

Molecular weight:
- 34000 2 * 34000, SDS-PAGE; Coleus scutellarioides [Huecherig 2013]
- 34110 Da (calculation from amino acid sequence); Coleus scutellarioides [Kim 2004]
- 34113 Da (2 * 34113, sequence calculation and crystal structure); Coleus scutellarioides [Janiak 2010]
- 34113 Da (x * 34113, calculation from nucleotide sequence); Coleus scutellarioides [Kim 2004]
- 34422 Da; Perilla frutescens [Lu 2014]
- 40000 Da (2 * 40000, SDS-PAGE, 2 * 40300, calculated); Wickerhamia fluorescens [Fujii 2011]
- 40300 Da (2 * 40000, SDS-PAGE, 2 * 40300, calculated); Wickerhamia fluorescens [Fujii 2011]
- 45000-68000 Da (gel filtration); Coleus scutellarioides [Kim 2004]
- 75000 Da (gel filtration); Wickerhamia fluorescens [Fujii 2011]

pH optimum:
- 6.5-7; Coleus scutellarioides, Wickerhamia fluorescens [Häusler 1991, Petersen 1994, Fujii 2011]
- 7 (assay at); Arabidopsis thaliana [Xu 2018]

Temperature optimum:
- 30 °C (assay at); Arabidopsis thaliana [Xu 2018]
- 35-37 °C; Coleus scutellarioides [Häusler 1991]

pI:
- 5.58 (sequence calculation); Perilla frutescens [Lu 2014]

Stability:
- sensitive to oxidation by light and oxygen; Coleus scutellarioides [Petersen 1988]

References:
[Petersen 1988] Petersen, M.; Alfermann, A.W. Two new enzymes of rosmarinic acid biosyntheses from cell cultures of Coleus blumei: hydroxyphenylpyruvate reductase and rosmarinic acid synthase (1988), Z. Naturforsch. C, 43, 501-504.
[Häusler 1991] Häusler, E.; Petersen, M.; Alfermann, A.W. Hydroxyphenylpyruvate reductase from cell suspension cultures of Coleus blumei Benth (1991), Z. Naturforsch. C, 46, 371-376.
[Petersen 1994] Petersen, M.; Häusler E.; Meinhard J.; Karwatzki, B.; Gertlowski C. The biosynthesis of rosmarinic acid in suspension cultures of Coleus blumei (1994), Plant Cell Tissue Organ Cult., 38, 171 - 179.
[Petersen 1993] Petersen, M.; Häusler E.; Karwatzki, B.; Meinhard J. Proposed biosynthetic pathway for rosmarinic acid in cell cultures of Coleus blumei benth (1993), Planta, 189, 10-14.
[Kim 2004] Kim, K.H.; Janiak, V.; Petersen, M. Purification, cloning and functional expression of hydroxyphenylpyruvate reductase involved in rosmarinic acid biosynthesis in cell cultures of Coleus blumei (2004), Plant Mol. Biol., 54, 311-323.
[Qian 2009] Qian, J.; Guiping, L.; Xiujun, L.; Xincai, H.; Hongmei, L. Influence of growth regulators and sucrose concentrations on growth and rosmarinic acid production in calli and suspension cultures of Coleus blumei (2009), Nat. Prod. Res., 23, 127-137.
[Xiao 2009] Xiao, Y.; Gao, S.; Di, P.; Chen, J.; Chen, W.; Zhang, L. Methyl jasmonate dramatically enhances the accumulation of phenolic acids in Salvia miltiorrhiza hairy root cultures (2009), Physiol. Plant., 137, 1-9.
[Janiak 2010] Janiak, V.; Petersen, M.; Zentgraf, M.; Klebe, G.; Heine, A. Structure and substrate docking of a hydroxy(phenyl)pyruvate reductase from the higher plant Coleus blumei Benth (2010), Acta Crystallogr. Sect. D, 66, 593-603.
[Fujii 2011] Fujii, T.; Shimizu, M.; Doi, Y.; Fujita, T.; Ito, T.; Miura, D.; Wariishi, H.; Takaya, N. Novel fungal phenylpyruvate reductase belongs to D-isomer-specific 2-hydroxyacid dehydrogenase family (2011), Biochim. Biophys. Acta, 1814, 1669-1676.
[Kim 2014] Kim, Y.B.; Uddina, M.R.; Kim, Y.; Park, C.G.; Park, S.U. Molecular cloning and characterization of tyrosine aminotransferase and hydroxyphenylpyruvate reductase, and rosmarinic acid accumulation in Scutellaria baicalensis (2014), Nat. Prod. Commun., 9, 1311-1314.
[Ma 2013] Ma, P.; Liu, J.; Zhang, C.; Liang, Z. Regulation of water-soluble phenolic acid biosynthesis in Salvia miltiorrhiza Bunge (2013), Appl. Biochem. Biotechnol., 170, 1253-1262.
[Battini 2016] Battini, F.; Bernardi, R.; Turrini, A.; Agnolucci, M.; Giovannetti, M. Rhizophagus intraradices or its associated bacteria affect gene expression of key enzymes involved in the rosmarinic acid biosynthetic pathway of basil (2016), Mycorrhiza, 26, 699-707.
[Dewanjee 2014] Dewanjee, S.; Gangopadhyay, M.; Das, U.; Sahu, R.; Khanra, R. Enhanced rosmarinic acid biosynthesis in Solenostemon scutellarioides culture: a precursor-feeding strategy (2014), Nat. Prod. Res., 28, 1691-1698.
[Huecherig 2013] Huecherig, S.; Petersen, M. RNAi suppression and overexpression studies of hydroxyphenylpyruvate reductase (HPPR) and rosmarinic acid synthase (RAS) genes related to rosmarinic acid biosynthesis in hairy root cultures of Coleus blumei (2013), Plant Cell Tissue Organ Cult., 113, 375-385.
[Barberini 2013] Barberini, S.; Savona, M.; Raffi, D.; Leonardi, M.; Pistelli, L.; Stochmal, A.; Vainstein, A.; Pistelli, L.; Ruffoni, B. Molecular cloning of SoHPPR encoding a hydroxyphenylpyruvate reductase, and its expression in cell suspension cultures of Salvia officinalis (2013), Plant Cell Tissue Organ Cult., 114, 131-138.
[Lu 2014] Lu, X.; Hao, L.; Wang, F.; Huang, C. Molecular cloning, characterization and expression analysis of a gene encoding hydroxyphenylpyruvate reductase involved in rosmarinic acid biosynthesis pathway from Perilla frutescens (2014), Proc. 2012 Int. Conf. Appl. Biotechnol., 251 LNEE, 1807-1820.
[Xu 2018] Xu, J.; Fang, X.; Li, C.; Zhao, Q.; Martin, C.; Chen, X.; Yang, L. Characterization of Arabidopsis thaliana hydroxyphenylpyruvate reductases in the tyrosine conversion pathway (2018), Front. Plant Sci., 9, 1305 .